xylomyrocin A, xylomyrocin B, xylomyrocin C biosynthetic gene cluster from Paramyrothecium sp. XJ0827  (MIBiG BGC0002985)

Organism: Paramyrothecium sp. XJ0827  (NCBI taxon 2884823)
Biosynthetic class: NRPS, Type I
Locus: JAJFPB010000006.1, positions 864085-923792. Evidence linking the locus to the compound: Knock-out studies [doi:10.1073/pnas.2123379119]
Annotation: completeness partial, quality high, entry retired (validation failed).

Compounds
- xylomyrocin A: C54H89N9O16; class Depsipeptide, Macrocyclic; SMILES CCC(C)[C@@H]1NC(=O)CNC(=O)[C@H](CC2=CC=CC=C2)N(C)C(=O)[C@H](C(C)C)NC(=O)[C@H](C(C)O)N(C)C(=O)[C@H](CC(C)C)NC(=O)[C@@H]([C@@H](O)[C@H](O)CO)OC(=O)[C@H](C(C)C)N(C)C(=O)[C@H](CC(C)C)NC(=O)[C@H](CO)NC1=O; bioactivity: antimalarial at 13.5 micromolar; structure evidence: MS/MS [doi:10.1073/pnas.2123379119]; database ids npatlas:NPA036480
- xylomyrocin B: C54H89N9O16; class Depsipeptide, Macrocyclic; SMILES CCC(C)[C@@H]1NC(=O)CNC(=O)[C@H](CC2=CC=CC=C2)N(C)C(=O)[C@H](C(C)C)NC(=O)[C@H](C(C)O)N(C)C(=O)[C@H](CC(C)C)NC(=O)[C@H](O)[C@@H](O)[C@@H](CO)OC(=O)[C@H](C(C)C)N(C)C(=O)[C@H](CC(C)C)NC(=O)[C@H](CO)NC1=O; bioactivity: antimalarial at 20.9 micromolar; structure evidence: MS/MS [doi:10.1073/pnas.2123379119]; database ids npatlas:NPA036481
- xylomyrocin C: class Depsipeptide, Macrocyclic; SMILES CCC(C)[C@@H]1NC(=O)CNC(=O)[C@H](CC2=CC=CC=C2)N(C)C(=O)[C@H](C(C)C)NC(=O)[C@H](C(C)O)N(C)C(=O)[C@H](CC(C)C)NC(=O)[C@H](O)[C@@H](O)[C@H](O)COC(=O)[C@H](C(C)C)N(C)C(=O)[C@H](CC(C)C)NC(=O)[C@H](CO)NC1=O; bioactivity: antimalarial at 23.7 micromolar; structure evidence: MS/MS [doi:10.1073/pnas.2123379119]; database ids npatlas:NPA036482

Only PxXmcG and PxXmcE were linked to the production of xylomyrocins. Two other genes, PxXyd1 and PxXyd2, could be involved and are found at another locus

References: doi:10.1073/pnas.2123379119